Reaction: Butanoyl-CoA + Acceptor <-> Crotonoyl-CoA + Reduced acceptor (SABIO-RK)

Bos taurus: butyryl-CoA dehydrogenase (EC 1.3.8.1). Source: Separation, Properties, and regulation of Acyl Coenzyme A dehydrogenase from Bovine Heart and Liver (PMID 7059177).
  Butanoyl-CoA + Acceptor => Reduced acceptor + Crotonoyl-CoA; tissue heart; inhibited by Acetoacetyl-CoA; pH 7.6, 25 °C; Ki(Acetoacetyl-CoA) 1e-06 M, concentration(Butanoyl-CoA) 2e-05 M, Km(Butanoyl-CoA) 3e-06 M, concentration(Acetoacetyl-CoA) 0 to 5e-05 M
Bos taurus: butyryl-CoA dehydrogenase (EC 1.3.8.1), ACADS (Q3ZBF6). Source: Purification and Properties of Acyl Coenzyme A Dehydrogenases from Bovine Liver. Formation of 2-trans,4-cis-decadienoyl Coenzyme A (PMID 6546382).
  Acceptor + Butanoyl-CoA => Reduced acceptor + Crotonoyl-CoA; tissue liver; pH 8, 30 °C; concentration(Butanoyl-CoA) 1e-06 to 0.0001 M, Vmax 0.0002983 katal g^-1, Km(Butanoyl-CoA) 9e-06 M
Bos taurus: medium-chain-acyl-CoA dehydrogenase (EC 1.3.8.7), ACADM (Q3SZB4). Source: Purification and Properties of Acyl Coenzyme A Dehydrogenases from Bovine Liver. Formation of 2-trans,4-cis-decadienoyl Coenzyme A (PMID 6546382).
  Acceptor + Butanoyl-CoA => Crotonoyl-CoA + Reduced acceptor; tissue liver; pH 8, 30 °C; concentration(Butanoyl-CoA) 1e-06 to 0.0001 M, Km(Butanoyl-CoA) 8.4e-06 M, Vmax 1.75e-05 katal g^-1